# TRIM26
Type: protein
Organism: Homo sapiens
Identifier: Q12899
Protein name: Tripartite motif-containing protein 26

Curated causal relations that act on it:
Ub:E2 (complex: E2 conjugating enzyme, Ubiquitin) up-regulates the activity of TRIM26 by ubiquitination.
  Evidence (PMID 34199813; Homo sapiens): The ubiquitination process is mediated sequentially by three classes of enzymes consisting of a Ub-activating enzyme E1, a Ub-conjugating enzyme E2, and a Ub ligase E3. Ub is first activated by E1 in an adenosine 5′-triphosphate (ATP)-dependent manner t